Organism: Escherichia coli K-12 MG1655
General function: plasma membrane

Gene Ontology
Function: integral component of membrane; plasma membrane

Protein: UPF0394 inner membrane protein YeeE (yeeE, b2013, UniProt P33015)